D-maltoheptaono-1,5-lactone (cpd38386) in ModelSEED biochemistry

formula C42H70O36, charge 0; SMILES O=C1O[C@H](CO)[C@@H](O[C@H]2O[C@H](CO)[C@@H](O[C@H]3O[C@H](CO)[C@@H](O[C@H]4O[C@H](CO)[C@@H](O[C@H]5O[C@H](CO)[C@@H](O[C@H]6O[C@H](CO)[C@@H](O[C@H]7O[C@H](CO)[C@@H](O)[C@H](O)[C@H]7O)[C@H](O)[C@H]6O)[C@H](O)[C@H]5O)[C@H](O)[C@H]4O)[C@H](O)[C@H]3O)[C@H](O)[C@H]2O)[C@H](O)[C@H]1O; InChIKey KXTCDGRHGVMZOH-SLVMBWJPSA-N

Synonyms: alpha-D-glucopyranosyl-(1->4)-alpha-D-glucopyranosyl-(1->4)-alpha-D-glucopyranosyl-(1->4)-alpha-D-glucopyranosyl-(1->4)-alpha-D-glucopyranosyl-(1->4)-alpha-D-glucopyranosyl-(1->4)-D-glucono-1,5-lactone

ChEBI 143188

Formed in:
- O2 + Celloheptaose => H2O2 + D-maltoheptaono-1,5-lactone (rxn54710)
Consumed in:
- H2O + D-maltoheptaono-1,5-lactone => H+ + D-maltoheptaonate (rxn54719)